Relations of Homo sapiens androsterone sulfate(1-) in HumanCyc, through Pathway Commons
Pathway Commons derived these pairs by rule from the database's reactions. Any PMIDs belong to those reactions, and may not test the pair.

androsterone sulfate(1-) is produced from 3'-phosphonato-5'-adenylyl sulfate(4-); androsterone.